Clmp mouse PMID:26956488
Organism: Mus musculus
Type: Gene Ontology causal activity model
Gene products: Clmp

Steps, upstream to downstream:
1. activity of Clmp [PMID 26956488]
   is causally upstream of or within step 2 (cell adhesion) [PMID 26956488]

2. cell adhesion
   occurs in: adipocyte [PMID 26956488]

3. activity of Clmp [PMID 26956488]
   is causally upstream of or within actin filament polymerization [PMID 26956488]

4. activity of Clmp [PMID 26956488]
   is causally upstream of or within adipose tissue development [PMID 26956488]

5. activity of Clmp [PMID 26956488]
   is causally upstream of or within regulation of cell size [PMID 26956488]

6. activity of Clmp [PMID 26956488]
   is causally upstream of or within adherens junction assembly [PMID 26956488]
Other statements:
- Clmp (active in plasma membrane) [PMID 26956488]